Lipopolysaccharide core heptose(II)-phosphate phosphatase (ais, b2252, UniProt P45565)

Organism: Escherichia coli K-12 MG1655
EC: 3.1.3.-
General function: lipopolysaccharide metabolic process
Specific function: Catalyzes the dephosphorylation of heptose(II) of the outer membrane lipopolysaccharide core.

Gene Ontology:
Function: lipopolysaccharide metabolic process; periplasmic space; phosphatase activity